Organism: Parabacteroides distasonis (strain ATCC 8503 / DSM 20701 / CIP 104284 / JCM 5825 / NCTC 11152)

Sub-pathway: UDP from UMP (UMPK route)
Step 1 of 1: Uridylate kinase, gene pyrH (BDI_3371), UniProt A6LHB0, EC 2.7.4.22
  UMP + ATP = UDP + ADP [RHEA:24400]
  Regulation: Inhibited by UTP.
  Location: Cytoplasm
  Evidence for the pathway: by sequence model

Pathway: CTP biosynthesis via de novo pathway (pyrimidine metabolism) in Parabacteroides distasonis (strain ATCC 8503 / DSM 20701 / CIP 104284 / JCM 5825 / NCTC 11152).
